11-ketotestosterone
Oncorhynchus mykiss, Comparative Toxicogenomics Database, MeSH C003600

11-ketotestosterone binds to protein:
- ESR1 (PMID 11944962)

Interactions in context:
- HSD11B2 protein results in increased chemical synthesis of 11-ketotestosterone (PMID 22796344)
